iAF987: Spontaneous Reaction
Organism: Geobacter metallireducens GS-15
4 reactions.

reaction | equation | compartment | EC | gene rule | PMID
Iron-sulfur cluster damage (peroxide, spontaneous) | 2 [4Fe-4S] iron-sulfur cluster + Hydrogen peroxide + 2 H+ -> 2 [3Fe-4S] damaged iron-sulfur cluster + 2 Iron (Fe3+) + 2 H2O | cytosol | - | none (spontaneous) | -
Iron-sulfur cluster damage (nitrous oxide, spontaneous) | 2 [4Fe-4S] iron-sulfur cluster + 2 H+ + 2 Nitric oxide -> 2 [3Fe-4S] damaged iron-sulfur cluster + 2 Iron (Fe3+) + H2O + Nitrous oxide | cytosol | - | none (spontaneous) | -
Methionine oxidation (spontaneous) | Hydrogen peroxide + L-Methionine -> H2O + L-Methionine Sulfoxide | cytosol | - | none (spontaneous) | -
Methionine oxidation 2 (spontaneous) | Hydrogen peroxide + L-Methionine -> H2O + L-methionine-R-sulfoxide | cytosol | - | none (spontaneous) | -